Possible Homo sapiens genes, matched automatically to the figure's text: ULK1, BECN1, TFEB

Caption: Main molecular mechanisms involved in the antioxidant activity and the beneficial effects of dietary polyphenols in metabolic, cardiovascular, and neurodegenerative diseases. The dietary polyphenols mentioned in this figure have been demonstrated to have a beneficial impact on the prevention of these diseases by different mechanisms including increasing the intracellular levels of AMP and NAD+, activating CaMKKβ or inhibiting AKT. The regulation of these molecular pathways results in the activation of both AMPK and SIRT1 activities. AMPK activates SIRT1, and SIRT1 activates AMPK by inducing LKB1 activity. Activated AMPK diminishes mTORC1 pathway activation, reducing ER stress, activates autophagy, and stimulates mitochondrial function and antioxidant defenses, and, consequently, reduces oxidative stress and cell apoptosis. Green arrows indicate activation and red lines indicate inhibition of the activity of the target protein. AMPK, adenosine monophosphate (AMP)-activated protein kinase; AKT, protein kinase B; BECN1, beclin-1; CaMKKβ, calcium/calmodulin-dependent protein kinase kinase β; ER, endoplasmic reticulum; FOXO3a, forkhead box O3a; LKB1, liver kinase B1; miRNA, microRNA; mTORC1, mammalian/mechanistic target of rapamycin complex 1; NAD+, nicotinamide adenine dinucleotide; Nrf2, Nuclear factor (erythroid-derived 2)-like 2; SIRT1, sirtuin-1; TFEB, transcription factor EB; ULK1, unc-51-like kinase 1.
Paper: Dietary Polyphenols in Metabolic and Neurodegenerative Diseases: Molecular Targets in Autophagy and Biological Effects. Ana García-Aguilar, et al. Antioxidants (Basel). 2021 Feb;10(2):142. PMC7908992, Figure 3
Pathway figure: Main molecular mechanisms involved in the antioxidant activity and the beneficial effects of dietary polyphenols in metabolic, cardiovascular, and neurodegenerative diseases
